Curated chemical-gene interactions, Comparative Toxicogenomics Database
Organism: Mus musculus

The compound results in decreased expression of mRNA:
- Cebpa, Fabp4, G6pdx, Nox4, Pparg (PMID 21796705)

The compound results in increased expression of protein:
- Gsr, Sod2 (PMID 21796705)

Compound: pycnogenols (MeSH C024070)
